PTPN22 (protein tyrosine phosphatase, non-receptor type 22 (lymphoid))
Signalling relations curated in SPIKE. Organism: Homo sapiens.

- Interacts with: CD247 (IP) [PMID 16461343]; WAS [PMID 19167335]; ZAP70 [PMID 16461343]; PDK1 [PMID 19167335]; CBL [PMID 10068674]; ERBB2 [PMID 19167335]; CDH2 [PMID 19167335]; TPM3 [PMID 19167335]; TRAF6 (IP) [PMID 17353931]; HLA-B (IP) [PMID 17353931]; PRKAB1 (IP) [PMID 17353931]